NifEN-L-clutser (cpd36910) in ModelSEED biochemistry

formula C11H21Fe8N4O4R6S11, charge 0; SMILES NC(=O)C[C@H](N**C(=O)[C@H](CS)N**C(=O)[C@H](CS[Fe]12S3[Fe]45S[Fe]67S8[Fe]9S6[Fe]6%10S[Fe]%11(S14)S2[Fe]31S[Fe]8(S96)[C]57%10%111)N*)C(*)=O

Synonyms: a NifEN protein complex containing an L-cluster

MetaCyc NifEN-L-clutser

Formed in:
- NifB-with-L-cluster + NifEN <=> H+ + NifEN-L-clutser + NifB (rxn46909)
Consumed in:
- ATP + Homocitrate + holo-NifQ + NifEN-L-clutser <=> H2O + ADP + Phosphate + NifEN-M-cluster + apo-NifQ (rxn46311)